A compound

Properties
- Formula: C56H103NO10(C2H4)n

Pathways
- Cornified envelope formation (map04382)

Networks
- Cornified envelope formation (nt06545)

The compound described above: Acylglucosylceramide
KEGG compound C23030
Also called: Acyl-GlcCer

Cross-references
- PubChem: 513131681
